# Histidine triad nucleotide-binding protein 2 (gene HINT2, UniProt Q8SQ21, BMDBP01130)

Organism: Bos taurus
Type: enzyme
EC: 3.9.1.-
General function: Nucleotide transport and metabolism
Specific function: Hydrolase probably involved in steroid biosynthesis. May play a role in apoptosis. Has adenosine phosphoramidase activity (By similarity).

## Associated metabolites
L-Histidine; Acetaminophen